A drug

Properties
Formula: C12H14N4O
Exact mass: 230.1168
Mol weight: 230.27

Efficacy
Skeletal muscle function improving agent

Name of this drug: Tirasemtiv (USAN/INN)
KEGG drug D10327

Comment
Improve skeletal muscle function in conditions associated with muscle weakness and fatigue

Cross-references
CAS: 1005491-05-3
PubChem: 163312357
PDB-CCD: W97[PDBj]
